iLJ478: Others
Organism: Thermotoga maritima MSB8
10 reactions and 8 genes.

reaction | equation | compartment | EC | gene rule | PMID
Creatinine synthase | Phosphocreatine -> Creatinine + H+ + Phosphate | cytosol | - | S_0001 | -
Creatinine amidohydrolase | Creatinine + H2O -> Creatine cytosol | cytosol | 3.5.2.10 | TM0413 | -
HCO3 equilibration reaction | CO2 + H2O <-> H+ + Bicarbonate | cytosol | 4.2.1.1 | S_0001 | -
NADH peroxidase | Hydrogen peroxide + H+ + NADH -> 2 H2O + NAD+ | cytosol | 1.11.1.1 | - | -
Ammomnium proton dissociation | H+ + Ammonia <-> Ammonium | cytosol | - | S_0001 | -
Glycerate kinase | ATP + (R)-Glycerate -> D-Glycerate 2-phosphate + ADP + H+ | cytosol | 2.7.1.31, 2.7.1.165 | TM1585 | -
Methylglyoxal synthase | Dihydroxyacetone phosphate -> Methylglyoxal + Phosphate | cytosol | 4.2.3.3 | mgsA | -
Aldose reductase (methylglyoxal) | H+ + Methylglyoxal + NADPH -> Acetol cytosol + NADP+ | cytosol | 1.1.1.- | TM0412 | -
NADH oxidase | H+ + NADH + O2 -> Hydrogen peroxide + NAD+ | cytosol | 1.6.3.3, 1.6.3.1 | TM1432 and TM1433 | -
Oxalate decarboxylase | H+ + Oxalate -> CO2 + Formate | cytosol | 4.1.1.2 | TM1287 | -